L-lactate permease
KEGG ortholog K00427
Symbol: lldP, lctP

Genes in model organisms
  Escherichia coli K-12 MG1655: lldP
